Level of organisation: Molecular
Cell type: hepatocyte
Component: process gene expression (GO:0010467), object cytochrome P450 1A1 (PR:000006101), action increased
Upstream events: Activation, AhR; Aryl hydrocarbon receptor（AhR）activation
Downstream events: Increase, Oxidative Stress
Taxa (evidence): Acipenser transmontanus (high), Oncorhynchus mykiss (high)

Name: Up Regulation, CYP1A1
Key event 80, AOP-Wiki

Part of:
- AhR activation leading to hepatic steatosis (AOP 57, as key event)
- Binding and activation of AhR/PPARγ lead to lipid metabolism disorders (AOP 646, as key event)